The Notch pathway in human and mouse Th2 cell development and function
Notch Signaling Orchestrates Helminth-Induced Type 2 Inflammation. Lauren M. Webb, et al. Trends Immunol. ;40(6):538-552. PMC6545262, F2

Notch signaling plays a role in T helper type 2 (Th2) cell polarization and maintenance by affecting a variety of processes during Type 2 inflammation. Conventional dendritic cells (cDCs) in mucosal tissue are exposed to antigens during Type 2 inflammation, in this case, helminth infection in the intestine. This includes Type 2-associated antigens (Type 2-Ag), including helminth Ag, and those that induce Type 1 responses (Type 1-Ag), such as those from bacteria or viral species. Type 2-Ag and Type 1-Ag drive upregulation of Jagged and Delta ligands on cDCs, respectively. cDCs traffic to the draining lymph node (dLN) and interact with naïve CD4+ T cells. Jagged upregulation on cDCs may support a Th2 cell fate by activating Gata3 and Il4 expression downstream of Notch. Delta ligands expressed by cDCs may inhibit Th2 priming and induce a Th1 cell fate by inhibiting Il4 expression and driving Ifng induction. Notch ligands are also expressed in the dLN by non-hematopoietic cells, including structural cell populations such as stromal fibroblasts. Exposure to Notch ligands on these cells may drive expression of functional genes and induce migration to inflamed tissue. Further exposure to Notch ligands in the periphery or inflamed tissue (such as the intestine) may also help to maintain a Th2 cell fate by promoting continued Gata3 and Il4 expression []. The exact location and ligand-bearing cell(s) in this interaction are not known. Notch ligands can regulate T cell survival and apoptosis, while also influencing the development and function of Tregs (not depicted), which have the potential to limit Type 2 activation to resolve inflammation [].

Candidate Homo sapiens genes, from OCR of the figure and alias matching: GATA3, CD4, IFNG
